Electronic-Nose Technology for Lung Cancer Detection: A Non-Invasive Diagnostic Revolution
Electronic-Nose Technology for Lung Cancer Detection: A Non-Invasive Diagnostic Revolution. A. M. Dhanush Gowda, et al. Lung. 2025 Jul 8;203(1). PMC12238155, F2

The metabolic pathway leading to generation of VOC; PUFA: Poly-unsaturated fatty acids; ROS: Reactive oxygen species; CYP450: Cytochrome P450
